A KEGG ortholog group

[Pathways]
- Exopolysaccharide biosynthesis (map00543)

The ortholog described above: exopolysaccharide biosynthesis glycosyltransferase PssF
KEGG ortholog K25907
Symbol: pssF
